Curated chemical-gene interactions, Comparative Toxicogenomics Database
Organism: Oryzias latipes

The compound results in increased expression of mRNA:
- 1-SF, ESR1, OL-VIT1, VIT-6 (PMID 18595403)

Compound: Dichlorodiphenyl Dichloroethylene (MeSH D003633)
